TOMM5 (Homo sapiens): relations recorded in Comparative Toxicogenomics Database
Pathway Commons computed the links between genes from records about chemicals. Many just mean that two genes share a chemical or a treatment in the cited papers.

TOMM5 has its expression controlled by NOG [PMID 27188386]; PIK3CA [PMID 20453058].
TOMM5 has its state changed by AQP7 [PMID 11972053, 32406909]; AQP9 [PMID 11972053, 19341753, 32406909]; AS3MT [PMID 28537708, 32406909]; CTSL [PMID 23968587, 32406909]; GSTO1 [PMID 16930657, 32406909]; PNP [PMID 12928150, 19248796, 32406909]; SLCO1B1 [PMID 16479312, 32406909].
TOMM5 is affected by Lactic Acid [PMID 30851411]; aflatoxin B1 [PMID 27153756]; all-trans-retinoic acid [PMID 33167477]; arsenite(3-) [PMID 23974009, 32406909]; benzo[a]pyrene [PMID 27901495]; bisphenol A [PMID 25047013, 30245210, 30903817, 35598803]; chloropicrin [PMID 26352163, 28476498]; crocidolite asbestos [PMID 29523930]; cyclosporin A [PMID 25562108]; dimethyl sulfoxide [PMID 24834073]; dioxygen [PMID 24236059]; dorsomorphin [PMID 27188386]; doxorubicin [PMID 29803840]; methyl methanesulfonate [PMID 23649840]; methylmercury chloride [PMID 34089799]; okadaic acid [PMID 22788371]; paracetamol [PMID 25704631]; sodium arsenite [PMID 28595984, 29361514, 34032870]; tunicamycin [PMID 29453283]; urethane [PMID 28818685]; valproic acid [PMID 23179753, 25979313, 26272509, 27188386, 29154799]; vorinostat [PMID 27188386].
TOMM5 is in a complex with G3BP1.